Automatic matches of the figure's words to Homo sapiens gene names (unchecked): TGFBR1, SMAD7, SMAD2, SMAD3, SMAD4

Caption: Canonical TGFβ signaling mediated by TGFβ co-receptor endoglin and soluble endoglin formed after proteolytic cleavage. In the case of endoglin, TGFβ dimers binding results in endoglin conformational changes, with sequential facilitation of TGFβRIs attachment, and endoglin dimer replacement with TGFβRIIs. Endoglin can also modulate TGFβ signaling due to its ectodomain shedding. A soluble endoglin effectively sequestrates TGFβ dimers, thus diminishing pathway activation.
Paper: Canonical TGFβ Signaling and Its Contribution to Endometrial Cancer Development and Progression—Underestimated Target of Anticancer Strategies. Piotr K. Zakrzewski. J Clin Med. 2021 Sep;10(17):3900. PMC8432036, F6
Pathway figure: Canonical TGFB Signaling and Its Contribution to Endometrial Cancer Development and Progression—Underestimated Target of Anticancer Strategies
